Potassium Dichromate
organism not stated, Comparative Toxicogenomics Database, MeSH D011192

Interactions in context:
- CAT protein promotes the reaction [[Potassium Dichromate co-treated with Thioctic Acid] results in increased abundance of [Hydroxyl Radical co-treated with Chromium]] (PMID 9028868)
- NOS1 protein results in increased reduction of Potassium Dichromate (PMID 15892577)
